Organism: Yersinia pestis bv. Antiqua (strain Angola)

Member: tRNA sulfurtransferase, gene thiI (YpAngola_A3070), UniProt A9QZR9, EC 2.8.1.4
  [ThiI sulfur-carrier protein]-S-sulfanyl-L-cysteine + a uridine in tRNA + 2 reduced [2Fe-2S]-[ferredoxin] + ATP + H(+) = [ThiI sulfur-carrier protein]-L-cysteine + a 4-thiouridine in tRNA + 2 oxidized [2Fe-2S]-[ferredoxin] + AMP + diphosphate [RHEA:24176]
  [ThiS sulfur-carrier protein]-C-terminal Gly-Gly-AMP + S-sulfanyl-L-cysteinyl-[cysteine desulfurase] + AH2 = [ThiS sulfur-carrier protein]-C-terminal-Gly-aminoethanethioate + L-cysteinyl-[cysteine desulfurase] + A + AMP + 2 H(+) [RHEA:43340]
  Location: Cytoplasm
  Evidence for the pathway: by sequence model

Pathway: thiamine diphosphate biosynthesis (cofactor biosynthesis) in Yersinia pestis bv. Antiqua (strain Angola).
